TAP2
Organism: Homo sapiens
Identifier: Q03519
Protein name: Antigen peptide transporter 2

Regulation collected from pathway and interaction resources:
1. TAP1 (Antigen peptide transporter 1) acts on TAP2 [BioGRID, DIP, HINT, HPRD, IntAct, Macrophage, SPIKE; PMID 11381133, 19297616, 26789246, 12213826, 16828748, 17055437, 18802093, 19201886, 27935481, 30833792, 33961781, 11133832, 28514442, 10618487, 125051506, 17145710]
2. TAPBP (Tapasin) acts on TAP2 [HINT, HPRD, IntAct, Macrophage, SPIKE, Wang; PMID 12213826, 19201886, 16828748, 10618487, 17145710]
3. B2M (Beta-2-microglobulin) acts on TAP2 [Macrophage; PMID 10618487]
4. CALR (Calreticulin) acts on TAP2 [Macrophage; PMID 10618487]
5. PDIA5 (Protein disulfide-isomerase A5) acts on TAP2 [Macrophage; PMID 10618487]
6. IRF1 (Interferon regulatory factor 1) induces transcription of TAP2 [ARACNe-GTEx, ENCODE-proximal, ExTRI, JASPAR, TFe, TRRUST, DoRothEA confidence A; PMID 11238639, 18694960]
7. IRF7 (Interferon regulatory factor 7) induces transcription of TAP2 [ExTRI, NTNU.Curated; PMID 11119603, 16014964]
8. AR (Androgen receptor) regulates transcription of TAP2 [HTRIdb; PMID 20610535]
9. FOXP3 (Forkhead box protein P3) regulates transcription of TAP2 [HTRIdb; PMID 20554955]
10. NFKB1 (Nuclear factor NF-kappa-B p105 subunit) induces transcription of TAP2 [TRRUST, DoRothEA confidence D; PMID 18694960]
11. RELA (Transcription factor p65) induces transcription of TAP2 [TRRUST, DoRothEA confidence D; PMID 18694960]
12. Binding partners, no direction known: HLA-C [HPRD, SPIKE; PMID 9551969, 16189514]; HLA-G [HPRD, SPIKE; PMID 9103419, 16189514]; PSMB8 [HPRD, SPIKE; PMID 15488952, 17145710]

Intercellular roles and location: intracellular, receptor, transmembrane